ModelSEED model template for archaea, version 6. Each reaction is followed by the functional roles that bring it into a model.

NAD + Tetrahydrofolate <=> NADH + H+ + Dihydrofolate (rxn00684; conditional)
NAD + Dihydrofolate <=> NADH + H+ + Folate (rxn01601; conditional)
2 NADPH + 2 H+ + Folate <=> 2 NADP + Tetrahydrofolate (rxn12649; conditional)
NADP + Tetrahydrofolate <=> NADPH + H+ + Dihydrofolate (rxn00686; conditional)
  requires: FolM Alternative dihydrofolate reductase 1 OR Dihydrofolate reductase (EC 1.5.1.3) OR Alternative dihydrofolate reductase 2
NADP + Dihydrofolate <=> NADPH + H+ + Folate (rxn01602; conditional)
  requires: FolM Alternative dihydrofolate reductase 1 OR Dihydrofolate reductase (EC 1.5.1.3) OR Alternative dihydrofolate reductase 2
2 NAD + Tetrahydrofolate <=> 2 NADH + 2 H+ + Folate (rxn14120; conditional)
H2O + NADP + 10-Formyltetrahydrofolate => NADPH + CO2 + H+ + Tetrahydrofolate (rxn00688; conditional)
ATP + Formate + Tetrahydrofolate => ADP + Phosphate + 10-Formyltetrahydrofolate (rxn00690; conditional)
  requires: Formate--tetrahydrofolate ligase (EC 6.3.4.3)
H2O + 5-10-Methenyltetrahydrofolate <=> H+ + 10-Formyltetrahydrofolate (rxn01211; conditional)
  requires: Methenyltetrahydrofolate cyclohydrolase (EC 3.5.4.9)
NAD + 5-10-Methylenetetrahydrofolate <=> NADH + 5-10-Methenyltetrahydrofolate (rxn00906; conditional)
H2O + 5-10-Methenyltetrahydrofolate <=> H+ + 5-Formyltetrahydrofolate (rxn01652; conditional)
  requires: Serine hydroxymethyltransferase (EC 2.1.2.1)
ATP + 5-Formyltetrahydrofolate => ADP + Phosphate + 5-10-Methenyltetrahydrofolate (rxn01653; conditional)
  requires: 5-formyltetrahydrofolate cyclo-ligase (EC 6.3.3.2)
NH3 + 5-10-Methenyltetrahydrofolate => 2 H+ + 5-Formiminotetrahydrofolate (rxn01654; conditional)
  requires: Formiminotetrahydrofolate cyclodeaminase (EC 4.3.1.4)
L-Glutamate + 5-Formiminotetrahydrofolate <=> Tetrahydrofolate + N-Formimino-L-glutamate (rxn01641; conditional)
  requires: Glutamate formiminotransferase (EC 2.1.2.5) OR Glutamate formyltransferase
Tetrahydrofolate + Trimethylsulfonium <=> H+ + 5-Methyltetrahydrofolate + Methyl sulfide (rxn01875; conditional)
NADP + 5-Methyltetrahydrofolate <=> NADPH + H+ + 5-10-Methylenetetrahydrofolate (rxn00910; conditional)
  requires: 5,10-methylenetetrahydrofolate reductase (EC 1.5.1.20)
NADP + 5-10-Methylenetetrahydrofolate <=> NADPH + 5-10-Methenyltetrahydrofolate (rxn00907; conditional)
  requires: Methylenetetrahydrofolate dehydrogenase (NADP+) (EC 1.5.1.5)
2 H+ + Tetrahydrofolate + N-Formyl-GAR <=> H2O + 5-10-Methenyltetrahydrofolate + GAR (rxn03005; conditional)
  requires: Phosphoribosylglycinamide formyltransferase (EC 2.1.2.2)
H2O + D-Alanine + 5-10-Methylenetetrahydrofolate <=> Tetrahydrofolate + 2-Methylserine (rxn00911; conditional)
L-Glutamate + 5-Formyltetrahydrofolate <=> H+ + Tetrahydrofolate + N-Formyl-L-glutamate (rxn02283; conditional)
NAD + 5-Methyltetrahydrofolate <=> NADH + H+ + 5-10-Methylenetetrahydrofolate (rxn04954; conditional)
  requires: 5,10-methylenetetrahydrofolate reductase (EC 1.5.1.20)

Name of this pathway: One carbon pool by folate